The Nucleotide-sensitive Anion-selective Channel, ICln (ICln) Family (TC 1.A.47)

Transporter Classification Database family. Class 1: Channels/Pores; subclass 1.A: α-Type Channels. 4 transport systems.

1.A.47.1.1  The nucleotide-sensitive ion channel, ICln, of 237 aas and 0 TMSs, based on hydropathy plots.
  Example: ICln of Homo sapiens (P54105) [Animals]
  Protein: CLNS1A (P54105) - Methylosome subunit pICln - Homo sapiens (Human) - Cytoplasm
  OMIM: 602158
  PMIDs: 8579598, 7887970, 9359436, 10825435, 14702039, 15489334, 10330151, 11713266, 16087681, 17081983, 17487921, 17287340, 17525332, 19367720, 18691976, 18669648, 18318008, 19413330, 19369195, 19690332

1.A.47.2.1  Homologue of IClnYeastICln homologue in Schizosaccharomyces pombe (O13777)
  Substrates: chloride
  Protein: saf5 (O13777) - Splicing factor saf5 - Schizosaccharomyces pombe (strain 972 / ATCC 24843) (Fission yeast) - Cytoplasm
  PMIDs: 11859360

1.A.47.3.1  Anion transport channel homologue of ICln of 234 aas and 0 TMSs (Wunderlich 2022).
  Example: ICln homologue in Plasmodium falciparum (CAD52477) [Protozoa]
  Substrates: chloride
  Protein: Q8IDZ0 - ICln aka PF13_0186 - Plasmodium falciparum (isolate 3D7) - Cytoplasm
  PMIDs: 12368864, 12368867

1.A.47.4.1  Homologue of IClnPlantsICln homologue in Arabidopsis thaliana (BAA97193)
  Substrates: chloride
  Protein: At5g62290 (Q9LVA7) - Chloride conductance regulatory protein ICln - Arabidopsis thaliana (Mouse-ear cress) - Cytoplasm
  PMIDs: 11130714, 12093376